pectate lyase (EC 4.2.2.2): catalytic mechanism

Pectate lyase from Azospirillum irakense (PelA) catalyses the degradation of pectin. Pectate lyases (also known as pectate transeliminases) are secreted microbial enzymes that degrade pectin, and are therefore important in plant pathogenesis.
Reference protein: Q9X592
Reaction: oligogalacturonide (CHEBI:62533) => 4-(4-deoxy-alpha-D-gluc-4-enosyluronic acid)-D-galacturonic acid (CHEBI:27450) + alpha-D-galacturonic acid (CHEBI:33885)

Mechanism proposal 1 (rating 3 of 3): Arg 307 deprotonates the C5 H atom from the axial position. The negative charge is stabilised on the carboxyl oxygen atom by Asn 172. The carboxyl group is reformed with the elimination of the leaving group from the C4 position. The leaving group is protonated to form an alcohol, most likey by the previously protonated Arg 307.
Step 1. 
References: Azospirillum irakensepectate lyase displays a toroidal fold (PMID:15159558)

Catalytic residues:
- Asn172 (Asn172 in PDB 1r76 chain A, CATH 1.50.10.20): electrostatic stabiliser
- Arg307 (Arg307 in PDB 1r76 chain A, CATH 1.50.10.20): proton shuttle (general acid/base)
